# Milipertine (USAN/INN)
KEGG drug D02673

## Properties
- Formula: C24H31N3O3
- Exact mass: 409.2365
- Mol weight: 409.52

## Efficacy
- Antipsychotic

## Cross-references
- CAS: 24360-55-2
- PubChem: 17396842
- LigandBox: D02673
- NIKKAJI: J16.721E
